Fructose utilization

A scenario is the conversion of a defined substrate into a defined product. Each reaction list is pooled over the scenarios named above it and their alternative paths, so a single conversion may use only some of its reactions.

Scenarios: Fructose to Fructose6P; Fructose1P to Fructose16BP
  ATP + D-fructose-1-phosphate <=> ADP + H+ + D-fructose-1,6-bisphosphate (EC 2.7.1.56)
  ATP + beta-D-Fructose <=> ADP + H+ + beta-D-Fructose 6-phosphate (EC 2.7.1.1, 2.7.1.4)